Drug: Farletuzumab (USAN)
KEGG drug D09343
Also called: Farletuzumab (genetical recombination) (JAN)

Properties:
- Formula: C6466H9928N1716O2020S42
- Exact mass: 145279.5164
- Mol weight: 145369.10
- Type: Monoclonal antibody

Efficacy:
- Antineoplastic

Targets:
- FOLR1

Classification:
- Target-based classification of drugs > Transporters > Other transporters > Others > FOLR1

Cross-references:
- CAS: 896723-44-7
- PubChem: 96026023
